Curated chemical-gene interactions, Comparative Toxicogenomics Database
Organism: Homo sapiens

The compound results in increased activity of protein:
- CASP3 (PMID 10733934)

Effects on cell and tissue processes:
- the compound results in increased apoptotic process, in HL-60 Cells (PMID 10733934)
- the compound results in decreased cell population proliferation, in HL-60 Cells (PMID 10733934)

Compound: apomine (MeSH C407151)
